thiazole component of thiamine diphosphate biosynthesis II

Organisms with evidence: Bacillus subtilis subtilis 168
Source: MetaCyc

Steps:
1. L-cysteine + an [L-cysteine desulfurase]-L-cysteine => L-alanine + an [L-cysteine desulfurase]-S-sulfanyl-L-cysteine (EC 2.8.1.7; RXN0-308)
   enzyme: cysteine desulfurase [Homo sapiens], encoded by NFS1 (HUSSY-08)
   enzyme: cysteine desulfurase [Thermus thermophilus], encoded by iscS (Q72LH2); cofactors: pyridoxal 5'-phosphate
   enzyme: L-cysteine:[protein cysteine] sulfurtransferase [Escherichia coli], encoded by iscS (b2530); cofactors: pyridoxal 5'-phosphate; located in cytosol
   enzyme: cysteine desulfurase [Bacillus subtilis], encoded by iscS (BSU29590)
2. a ThiS sulfur-carrier protein + ATP + H+ => a carboxy-adenylated-[ThiS sulfur-carrier protein] + diphosphate (EC 2.7.7.73; RXN-9789)
   enzyme: [sulfur-carrier protein ThiS] adenylyltransferase [Bacillus subtilis], encoded by thiF (BSU11700)
   enzyme: ThiS adenylyltransferase [Escherichia coli], encoded by thiF (b3992); cofactors: Mg2+; located in cytosol
3. an [L-cysteine desulfurase]-S-sulfanyl-L-cysteine + a carboxy-adenylated-[ThiS sulfur-carrier protein] + a reduced unknown electron carrier => a thiocarboxylated-[ThiS sulfur-carrier protein] + an [L-cysteine desulfurase]-L-cysteine + AMP + an oxidized unknown electron carrier + 2 H+ (RXN-12621)
   enzyme: cysteine desulfurase [Bacillus subtilis], encoded by iscS (BSU29590)
   follows step 1
4. H+ + pyruvate + D-glyceraldehyde 3-phosphate => 1-deoxy-D-xylulose 5-phosphate + CO2 (EC 2.2.1.7; DXS-RXN)
   enzyme: 1-deoxy-D-xylulose-5-phosphate synthase [Croton stellatopilosus], encoded by dxs (A7BKB8)
   enzyme: 1-deoxyxylulose-5-phosphate synthase [Bacillus subtilis], encoded by dxs (BSU24270)
   enzyme: 1-deoxy-D-xylulose-5-phosphate synthase [Escherichia coli], encoded by dxs (b0420); cofactors: thiamine diphosphate; inhibited by fluoropyruvate (competitive), methyl-acetylphosphonate (competitive); located in cytosol
   enzyme: 1-deoxy-D-xylulose 5-phosphate synthase [Arabidopsis thaliana], encoded by CLA1 (At4g15560)
5. glycine + oxygen => 2-iminoacetate + hydrogen peroxide + H+ (RXN-12614)
   enzyme: glycine oxidase [Bacillus subtilis], encoded by thiO (BSU11670); cofactors: FAD; located in cytosol
6. 1-deoxy-D-xylulose 5-phosphate + 2-iminoacetate + a thiocarboxylated-[ThiS sulfur-carrier protein] => 2-[(2R,5Z)-2-carboxy-4-methylthiazol-5(2H)-ylidene]ethyl phosphate + 2 H2O + a ThiS sulfur-carrier protein (EC 2.8.1.10; THIAZOLSYN2-RXN)
   enzyme: 1-deoxy-D-xylulose 5-phosphate:thiol sulfurtransferase [Escherichia coli], encoded by thiG (b3991); located in cytosol
   enzyme: thiazole synthase [Bacillus subtilis], encoded by thiG (BSU11690); located in cytosol
   follows step 4, 3
7. 2-[(2R,5Z)-2-carboxy-4-methylthiazol-5(2H)-ylidene]ethyl phosphate => 2-(2-carboxy-4-methylthiazol-5-yl)ethyl phosphate (EC 5.3.99.10; RXN-12609)
   enzyme: thiazole tautomerase [Bacillus subtilis], encoded by tenI (BSU11660)

Genes (8): NFS1, iscS, thiF, dxs, CLA1, thiO, thiG, tenI

Identifier: PWY-6891
Synonyms: thiazole component of thiamine diphosphate biosynthesis II,2-(2-carboxy-4-methylthiazol-5-yl)ethyl phosphate biosynthesis
Pathway class: Thiazole Biosynthesis
Part of: superpathway of thiamine diphosphate biosynthesis II
Linked pathways: 5-amino-1-(5-phospho-β-D-ribosyl)imidazole -> 5-Aminoimidazole Ribonucleotide Biosynthesis
Expected taxonomic range: Bacteria
Key reactions: thiazole tautomerase
References: PMID 19216519, 21534620, 15326535, 14567704, 12627963

Summary:
General Background

Thiamin diphosphate, also known as vitamin B1, is known to play a fundamental role in energy metabolism. It is an essential cofactor for a variety of enzymes such as transketolase, pyruvate dehydrogenase, pyruvate decarboxylase, and α-ketoglutarate dehydrogenase [PMID 15326535]. Its discovery followed from the original early research on the anti-beriberi factor found in rice bran. Beriberi, a neurological disease, was particularly prevalent in Asia, where the refining of rice resulted in the removal of the thiamin-containing husk [Begley96]. Thiamin is synthesized de novo by microorganisms, plants and some lower eukaryotes (e.g. Plasmodium ), but not by higher eukaryotes, which must obtain it through their diet.

Thiamin biosynthesis is composed of the separate formation of the pyrimidine and thiazole moieties, which are subsequently coupled to form thiamin phosphate (see thiamin diphosphate biosynthesis II (Bacillus)).

About This Pathway

This pathway describes only the synthesis of the thiazole moiety of thiamin. Different variations of this pathway exist, this particular pathway describes the pathway that occurs in Bacillus subtilis.

The biosynthesis of the thiazole moiety is complex. In Bacillus subtilis it involves six proteins, the products of the iscS, thiF, thiS, thiO, thiG and tenI genes.

The process begins when the ThiF protein activates a ThiS sulfur-carrier protein by adenylation of its carboxy terminus, generating a carboxy-adenylated-[ThiS sulfur-carrier protein]. IscS, a protein that is also involved in the biosynthesis of iron-sulfur clusters, catalyzes the transfer of a sulfur atom from cysteine to the adenylated ThiS, generating a thiocarboxy-adenylated-[ThiS-Protein].

In a parallel reaction, glycine oxidase (ThiO) forms 2-iminoacetate from glycine.

The main reaction of this pathway is a very complex reaction catalyzed by thiazole synthase (ThiG), that requires three inputs: a thiocarboxy-adenylated-[ThiS-Protein], 1-deoxy-D-xylulose 5-phosphate (DXP) and 2-iminoacetate. For many years the product of this reaction was assumed to be 4-methyl-5-(β-hydroxyethyl)thiazole (thiazole). However, recent work performed with the thiazole synthase from Bacillus subtilis has shown that the actual product is the thiazole tautomer 2-[(2R,5Z)-(2-carboxy-4-methylthiazol-5(2H)-ylidene]ethyl phosphate [PMID 19216519]. A dedicated thiazole tautomerase converts this product into a different tautomer, 2-(2-carboxy-4-methylthiazol-5-yl)ethyl phosphate, which is the actual substrate for the thiamine-phosphate diphosphorylase enzyme [PMID 21534620].

There are a few differences between the pathways in Bacillus subtilis (see thiazole biosynthesis I (E. coli)) and Escherichia coli K-12. 2-iminoacetate is formed from glycine rather than from L-tyrosine [PMID 12627963]. The ThiI protein of Bacillus does not seem to be essential or even participate in this pathway [PMID 14567704], and thiazole tautomerase does not exist in Escherichia coli [PMID 21534620].
